NADH-ubiquinone oxidoreductase chain 1 (gene ND1, UniProt Q6QTH1, BMDBP00282)

Organism: Bos taurus
Type: enzyme
General function: Energy production and conversion

Associated metabolites
Ubiquinol; QH2; NADH; Ubiquinone; Ubiquinol-6